Organism: Saccharomyces cerevisiae S288C
EC: 3.2.2.21
Location: Nucleus
General function: Involved in alkylbase DNA N-glycosylase activity
Specific function: Hydrolysis of the deoxyribose N-glycosidic bond to excise 3-methyladenine or 7-methyladenine from the damaged DNA polymer formed by alkylation lesions

## Metabolites
7-Methylguanine

## Gene Ontology
Function: nucleic acid binding; hydrolase activity, hydrolyzing N-glycosyl compounds; DNA binding; DNA N-glycosylase activity; alkylbase DNA N-glycosylase activity; catalytic activity; binding; hydrolase activity; hydrolase activity, acting on glycosyl bonds
Process: DNA metabolic process; DNA repair; base-excision repair; metabolic process; macromolecule metabolic process; cellular macromolecule metabolic process

## References
PMID 2265619, PMID 2265620, PMID 9169868, PMID 17322287, PMID 7718559, PMID 11502169, PMID 18407956

Protein: DNA-3-methyladenine glycosylase (MAG1, YER142C, UniProt P22134); also called 3-methyladenine DNA glycosidase, 3MEA DNA glycosylase